# The DUF2919 (PF11143) Family (TC 9.B.127)

Transporter Classification Database family. Class 9: Incompletely Characterized Transport Systems; subclass 9.B: Putative transport proteins.

The DUF2919 family consists of small integral membrane proteins with 4 putative TMSs.